MNXR204626: reaction in the MetaNetX namespace

Reaction: D-glucuronate + 5-O-desmethyldonepezil + H(+) = Donepezil Metabolite M12 + H2O
Mass and charge balanced.
Compounds:
- D-glucuronate (MNXM1105765; chebi:58720), C6H9O7, charge -1, SMILES O=C([O-])[C@H]1OC(O)[C@H](O)[C@@H](O)[C@@H]1O
- 5-O-desmethyldonepezil (MNXM1365438; chebi:145216), C23H27NO3, charge 0, SMILES COC1=C(O)C=C2CC(CC3CCN(CC4=CC=CC=C4)CC3)C(=O)C2=C1
- H(+) (MNXM1; mnx:PROTON), H, charge 1, SMILES [H+]
- Donepezil Metabolite M12 (MNXM1560598; vmhM:dnpz_m12), C29H35NO9, charge 0, SMILES COC1=C(O[C@@H]2O[C@H](C(=O)O)[C@@H](O)[C@H](O)[C@H]2O)C=C2CC(CC3CCN(CC4=CC=CC=C4)CC3)C(=O)C2=C1
- H2O (WATER; mnx:WATER), H2O, charge 0, SMILES [H]O[H]

The same reaction in each source database:
- VMH DNPZ_M12_GLCAASE: Water + Donepezil Metabolite M12 => D-glucuronate + 5-O-Desmethyl Donepezil
- VMH DNPZ_M12_GLCAASEe: Water + Donepezil Metabolite M12 => D-glucuronate + 5-O-Desmethyl Donepezil
- VMH DNPZ_M12_GLCAASEepp: Water + Donepezil Metabolite M12 => D-glucuronate + 5-O-Desmethyl Donepezil
